Pathway figure: Cardiomyocyte integrin B1D-Cav-3 mechanotransduction in health and Diabetes
Paper: Role of Membrane Microdomains in Cardiac Protection: Strategies for Diabetic Cardiomyopathy. Alice E. Zemljic-Harpf, et al. Am J Physiol Heart Circ Physiol. 2025 Aug 01;329(2). PMC12338596, F4
Text mining of the figure suggests these Homo sapiens genes: CAV3, VCL, SRC

Caption: Integrin β1D-Cav-3 mechanosensing during health. Cav-3 modulates Integrin b1D function and together transduce mechanical signals from the cardiomyocyte cellular membrane (anchored through laminin to the extracellular matrix, ECM) to the sarcomere. Intermediary proteins like Pax, Kindlin2, Integrin-linked Kinase (ILK), Talin, Vcl, and b-parvin, Integrin β1D-Cav3 complex transmits the force to the sarcomere through α-actin and F-actin, synchronizing the mechanical stress of the fiber with the sarcomere contraction/relaxation. In addition, the Integrin b1D-Cav3 complex promote the activation of growth, hypertrophy, survival, and proliferation signaling pathways. Integrin β1D-Cav-3 mechanosensing during diabetes. The impairment of Cav-3 expression and membrane redistribution (from caveolar to non-caveolar membrane) during diabetes impairs its modulatory effect over Integrin β1D, compromising the appropriate mechanotransduction that can lead to cardiomyocyte damage. Since Integrin β1D-Cav-3 activates cell survival and proliferative pathways, the disruption of Cav-3 as a signaling hub during diabetes can result in cardiomyocyte damage, lost, and replacement with fibrous tissue, reducing the heart muscle efficiency during diabetic cardiomyopathy (149, 266–270)
